A KEGG ortholog group

Functional classification:
KEGG Orthology (KO) > Brite Hierarchies > Protein families: genetic information processing > Transcription factors
Transcription factors > Prokaryotic type > Helix-turn-helix > LysR family

Name of this ortholog: LysR family transcriptional regulator, spv operon transcriptional activator
KEGG ortholog K19555
Symbol: spvR

Cross-references:
COG: COG0583

References:
Grob P et al. Mutational characterization of promoter regions recognized by the Salmonella dublin virulence plasmid regulatory protein SpvR. J Bacteriol 179:5398-406 (1997) PMID:9286993
Guiney DG and Fierer J. The Role of the spv Genes in Salmonella Pathogenesis. Front Microbiol 2:129 (2011) doi:10.3389/fmicb.2011.00129
Caldwell AL and Gulig PA. The Salmonella typhimurium virulence plasmid encodes a positive regulator of a plasmid-encoded virulence gene. J Bacteriol 173:7176-85 (1991) PMID:1657882
